RNY1 (SGD:S000006044)
GO-CAM causal activity model. Organism: Saccharomyces cerevisiae S288C.

Annotated activities:
- RNY1 acts in apoptotic process [genetic interaction: PMID 19332891]
- RNY1 acts in RNA catabolic process [mutant phenotype: PMID 19332891]
- RNY1 acts in RNA catabolic process (part of macroautophagy; occurs in fungal-type vacuole) [mutant phenotype: PMID 25468960]
- RNY1 acts in cell morphogenesis [mutant phenotype: PMID 11158587]
- RNY1 has ribonuclease T2 activity [direct assay, mutant phenotype: PMID 11158587, PMID 19332891]
- RNY1 has ribonuclease T2 activity; part of intracellular phosphate ion homeostasis [mutant phenotype: PMID 42786977]
Other statements:
- RNY1 (located in cytosol) [direct assay: PMID 19332891]
- RNY1 (located in cytosol) [high throughput direct assay: PMID 26928762]
- RNY1 (located in extracellular region) [direct assay: PMID 11158587]
- RNY1 (located in fungal-type vacuole) [direct assay: PMID 24102742]
- RNY1 (located in vacuole) [direct assay: PMID 19332891]